Curated chemical-gene interactions, Comparative Toxicogenomics Database
Organism: Homo sapiens

The compound results in decreased expression of protein:
- CCND1, CD151, CDK4, CDKN1B, PAK1, RAC1 (PMID 31669320)

Interactions in context:
- the compound inhibits the reaction [EGFR protein binds to CD151 protein] (PMID 31669320)

Effects on cell and tissue processes:
- the compound results in increased apoptotic process, in Breast, Cell Line, Tumor (PMID 31669320)
- the compound results in decreased cell population proliferation, in Breast, Cell Line, Tumor (PMID 31669320)
- the compound results in decreased cellular metabolic process, in Breast, Cell Line, Tumor (PMID 31669320)
- [the compound results in increased negative regulation of mitotic cell cycle] which results in increased G2/M transition of mitotic cell cycle, in Breast, Cell Line, Tumor (PMID 31669320)
- [the compound results in increased negative regulation of mitotic cell cycle] which results in decreased mitotic G1 phase, in Breast, Cell Line, Tumor (PMID 31669320)
- [the compound results in increased negative regulation of mitotic cell cycle] which results in decreased mitotic S phase, in Breast, Cell Line, Tumor (PMID 31669320)
- the compound results in increased negative regulation of mitotic cell cycle, in Breast, Cell Line, Tumor (PMID 31669320)
- the compound results in decreased wound healing, spreading of cells, in Breast, Cell Line, Tumor (PMID 31669320)

Compound: cyclo(leucyl-prolyl) (MeSH C445694)
